GPR34 (Homo sapiens): relations recorded in Comparative Toxicogenomics Database
This database curates links between chemicals and genes. Its gene-to-gene pairs are inferred by rule, often only because both genes are linked to the same chemical, so the cited papers may not show a direct effect.

GPR34 is affected by 2,2',4,4'-Tetrabromodiphenyl ether [PMID 23146750, 30202865]; 5-aza-2'-deoxycytidine [PMID 17145863]; CGP 52608 [PMID 28238834]; FREE Fe [PMID 20368581]; Iron [PMID 20368581]; N(alpha)-methyl-L-tryptophan [PMID 31054353]; S-(1,2-dichlorovinyl)-L-cysteine [PMID 35811015]; all-trans-retinoic acid [PMID 33167477]; benzo[a]pyrene [PMID 20064835, 27901495]; bisphenol A [PMID 31715268, 32156529]; hydrogen peroxide [PMID 18951874]; lipopolysaccharide [PMID 35811015]; medroxyprogesterone acetate [PMID 20843944]; ozone [PMID 35430440].
GPR34 is in a complex with RORA.